ModelSEED biochemistry: compounds

Avenacoside B (cpd05785): formula C57H92O28, charge 0, mass 1224.0; SMILES C[C@@H]1O[C@@H](O[C@H]2[C@H](O[C@H]3CC[C@@]4(C)C(=CC[C@H]5[C@@H]6C[C@@H]7O[C@]8(CC[C@@](C)(CO[C@@H]9O[C@H](CO)[C@@H](O)[C@H](O)[C@H]9O)O8)[C@@H](C)[C@@H]7[C@@]6(C)CC[C@@H]54)C3)O[C@H](CO)[C@@H](O[C@@H]3O[C@H](CO)[C@@H](O)[C@H](O[C@@H]4O[C@H](CO)[C@@H](O)[C@H](O)[C@H]4O)[C@H]3O)[C@@H]2O)[C@H](O)[C@H](O)[C@H]1O; InChIKey NMIRRCSMDCNCKV-ZRCSLNBESA-N; synonyms (3beta,22S,25S)-3-{[6-deoxy-alpha-L-mannopyranosyl-(1->2)-[beta-D-glucopyranosyl-(1->3)-beta-D-glucopyranosyl-(1->4)]-beta-D-glucopyranosyl]oxy}-22,25-epoxyfurost-5-en-26-yl beta-D-glucopyranoside; Nuatigenin 3-O-{alpha-L-rhamnopyranosyl-(1->2)-[beta-D-glucopyranosyl-(1->3)-beta-D-glucopyranosyl-(1->4)]-beta-D-glucopyranoside}-26-O-beta-D-glucopyranoside; nuatigenin 3-O-{alpha-L-rhamnopyranosyl-(1->2)-[beta-D-glucopyranosyl-(1->3)-beta-D-glucopyranosyl-(1->4)]-beta-D-glucopyranoside} 26-O-beta-D-glucopyranoside; nuatigenin 3-O-{alpha-L-rhamnopyranosyl-(1->2)-[beta-D-glucopyranosyl-(1->3)-beta-D-glucopyranosyl-(1->4)]-beta-D-glucopyranoside}-26-O-beta-D-glucopyranoside; KEGG C08888; MetaCyc CPD-15879; ChEBI 2938; reaction: H2O + Avenacoside B <=> D-Glucose + 26-Desgluco-avenacoside B (rxn40338)
Capsicoside A (cpd05786): formula C63H106O35, charge 0, mass 1422.0; SMILES C[C@H](CC[C@@]1(O)O[C@H]2C[C@H]3[C@@H]4CC[C@H]5C[C@@H](O[C@@H]6O[C@H](CO)[C@@H](O)[C@H](O[C@@H]7O[C@H](CO)[C@H](O[C@@H]8O[C@H](CO)[C@@H](O)[C@H](O[C@@H]9O[C@H](CO)[C@@H](O)[C@H](O)[C@H]9O)[C@H]8O[C@@H]8O[C@H](CO)[C@@H](O)[C@H](O)[C@H]8O)[C@H](O)[C@H]7O)[C@H]6O)[C@H](O)C[C@]5(C)[C@H]4CC[C@]3(C)[C@H]2[C@@H]1C)CO[C@@H]1O[C@H](CO)[C@@H](O)[C@H](O)[C@H]1O; InChIKey WUSQCDWYDVFLMN-CIHABUNJSA-N; KEGG C08889
Convallagenin A (cpd05787): formula C27H44O5, charge 0, mass 448.0; SMILES C[C@H]1CC[C@@]2(OC1)O[C@H]1C[C@H]3[C@@H]4CC[C@]5(O)C[C@@H](O)C[C@@H](O)[C@]5(C)[C@H]4CC[C@]3(C)[C@H]1[C@@H]2C; InChIKey ZUAUXYWVXMTADI-ZRUUGFNHSA-N; KEGG C08890
Convallamarogenin (cpd05788): formula C27H42O4, charge 0, mass 430.0; SMILES C=C1CC[C@@]2(OC1)O[C@H]1C[C@H]3[C@@H]4CC[C@@H]5C[C@@H](O)C[C@@H](O)[C@]5(C)[C@H]4CC[C@]3(C)[C@H]1[C@@H]2C; InChIKey XLHFBXMTUNORSV-ZENYHQJXSA-N; KEGG C08891
Convallamaroside (cpd05789): formula C57H94O27, charge 0, mass 1210.0; SMILES C=C(CC[C@@]1(O)O[C@H]2C[C@H]3[C@@H]4CC[C@@H]5C[C@@H](O[C@@H]6O[C@@H](C)[C@H](O[C@@H]7O[C@H](CO)[C@@H](O)[C@H](O)[C@H]7O)[C@@H](O)[C@H]6O)C[C@@H](O[C@@H]6O[C@H](C)[C@@H](O)[C@H](O)[C@H]6O[C@@H]6O[C@@H](C)[C@H](O)[C@@H](O)[C@H]6O)[C@]5(C)[C@H]4CC[C@]3(C)[C@H]2[C@@H]1C)CO[C@@H]1O[C@H](CO)[C@@H](O)[C@H](O)[C@H]1O; InChIKey FNDDEEUISKKDMU-VQDATVTDSA-N; KEGG C08892
Convallasaponin A (cpd05790): formula C32H52O9, charge 0, mass 580.0; SMILES C[C@H]1CC[C@@]2(OC1)O[C@H]1C[C@H]3[C@@H]4CC[C@]5(O)C[C@@H](O[C@@H]6OC[C@H](O)[C@H](O)[C@H]6O)C[C@@H](O)[C@]5(C)[C@H]4CC[C@]3(C)[C@H]1[C@@H]2C; InChIKey CDJCQFDFKCXDKX-ZCYOMUHCSA-N; KEGG C08893
Deltonin (cpd05791): formula C45H72O17, charge 0, mass 884.0; SMILES C[C@@H]1CC[C@@]2(OC1)O[C@H]1C[C@H]3[C@@H]4CC=C5C[C@@H](O[C@@H]6O[C@H](CO)[C@@H](O[C@@H]7O[C@H](CO)[C@@H](O)[C@H](O)[C@H]7O)[C@H](O)[C@H]6O[C@@H]6O[C@@H](C)[C@H](O)[C@@H](O)[C@H]6O)CC[C@]5(C)[C@H]4CC[C@]3(C)[C@H]1[C@@H]2C; InChIKey OLAMGHNQGZIWHZ-YIKYYZBWSA-N; KEGG C08894
Deltoside (cpd05792): formula C51H84O23, charge 0, mass 1064.0; SMILES C[C@H](CC[C@@]1(O)O[C@H]2C[C@H]3[C@@H]4CC=C5C[C@@H](O[C@@H]6O[C@H](CO)[C@@H](O[C@@H]7O[C@H](CO)[C@@H](O)[C@H](O)[C@H]7O)[C@H](O)[C@H]6O[C@@H]6O[C@@H](C)[C@H](O)[C@@H](O)[C@H]6O)CC[C@]5(C)[C@H]4CC[C@]3(C)[C@H]2[C@@H]1C)CO[C@@H]1O[C@H](CO)[C@@H](O)[C@H](O)[C@H]1O; InChIKey RPYHJEFMMXMMHG-AATSBFCISA-N; KEGG C08895
Digitogenin (cpd05793): formula C27H44O5, charge 0, mass 448.0; SMILES C[C@@H]1CC[C@@]2(OC1)O[C@H]1[C@@H](O)[C@H]3[C@@H]4CC[C@H]5C[C@@H](O)[C@H](O)C[C@]5(C)[C@H]4CC[C@]3(C)[C@H]1[C@@H]2C; InChIKey COVOPPXLDJVUSC-JPYPKGSXSA-N; KEGG C08896
Gitogenin (cpd05796): formula C27H44O4, charge 0, mass 432.0; SMILES C[C@@H]1CC[C@@]2(OC1)O[C@H]1C[C@H]3[C@@H]4CC[C@H]5C[C@@H](O)[C@H](O)C[C@]5(C)[C@H]4CC[C@]3(C)[C@H]1[C@@H]2C; InChIKey FWCXELAAYFYCSR-RYKNUXCGSA-N; KEGG C08899
Gitonin (cpd05797): formula C50H82O23, charge 0, mass 1050.0; SMILES C[C@@H]1CC[C@@]2(OC1)O[C@H]1C[C@H]3[C@@H]4CC[C@H]5C[C@@H](O[C@@H]6O[C@H](CO)[C@H](O[C@@H]7O[C@H](CO)[C@@H](O)[C@H](O[C@@H]8OC[C@@H](O)[C@H](O)[C@H]8O)[C@H]7O[C@@H]7O[C@H](CO)[C@H](O)[C@H](O)[C@H]7O)[C@H](O)[C@H]6O)[C@H](O)C[C@]5(C)[C@H]4CC[C@]3(C)[C@H]1[C@@H]2C; InChIKey AULWDENWMBJIIQ-KFRXWHRXSA-N; KEGG C08900
Gracillin (cpd05798): formula C45H72O17, charge 0, mass 884.0; SMILES C[C@@H]1CC[C@@]2(OC1)O[C@H]1C[C@H]3[C@@H]4CC=C5C[C@@H](O[C@@H]6O[C@H](CO)[C@@H](O)[C@H](O[C@@H]7O[C@H](CO)[C@@H](O)[C@H](O)[C@H]7O)[C@H]6O[C@@H]6O[C@@H](C)[C@H](O)[C@@H](O)[C@H]6O)CC[C@]5(C)[C@H]4CC[C@]3(C)[C@H]1[C@@H]2C; InChIKey YQEMAEKYNNOCBY-IEMDQPGHSA-N; KEGG C08901, G00308
Hecogenin (cpd05799): formula C27H42O4, charge 0, mass 430.0; SMILES C[C@@H]1CC[C@@]2(OC1)O[C@H]1C[C@H]3[C@@H]4CC[C@H]5C[C@@H](O)CC[C@]5(C)[C@H]4CC(=O)[C@]3(C)[C@H]1[C@@H]2C; InChIKey QOLRLLFJMZLYQJ-LOBDNJQFSA-N; KEGG C08902
Officinalisnin I (cpd05800): formula C45H76O19, charge 0, mass 920.0; SMILES C[C@H](CC[C@@]1(O)O[C@H]2C[C@H]3[C@@H]4CC[C@@H]5C[C@@H](O[C@@H]6O[C@H](CO)[C@@H](O)[C@H](O)[C@H]6O[C@@H]6O[C@H](CO)[C@@H](O)[C@H](O)[C@H]6O)CC[C@]5(C)[C@H]4CC[C@]3(C)[C@H]2[C@@H]1C)CO[C@@H]1O[C@H](CO)[C@@H](O)[C@H](O)[C@H]1O; InChIKey SORUXVRKWOHYEO-YGNOLRTQSA-N; KEGG C08904
Osladin (cpd05801): formula C45H74O17, charge 0, mass 886.0; SMILES C[C@H](C1CC[C@@H](C)[C@@H](O[C@@H]2O[C@@H](C)[C@H](O)[C@@H](O)[C@H]2O)O1)C1CC[C@H]2[C@@H]3CC(=O)[C@H]4C[C@@H](O[C@@H]5O[C@H](CO)[C@@H](O)[C@H](O)[C@H]5O[C@@H]5O[C@@H](C)[C@H](O)[C@@H](O)[C@H]5O)CC[C@]4(C)[C@H]3CC[C@]12C; InChIKey QZOALWMSYRBZSA-XSAMIUIESA-N; KEGG C08905
Parillin (cpd05802): formula C51H84O22, charge 0, mass 1048.0; SMILES C[C@H]1CC[C@@]2(OC1)O[C@H]1C[C@H]3[C@@H]4CC[C@@H]5C[C@@H](O[C@@H]6O[C@H](CO[C@@H]7O[C@H](CO)[C@@H](O)[C@H](O)[C@H]7O)[C@@H](O[C@@H]7O[C@@H](C)[C@H](O)[C@@H](O)[C@H]7O)[C@H](O)[C@H]6O[C@@H]6O[C@H](CO)[C@@H](O)[C@H](O)[C@H]6O)CC[C@]5(C)[C@H]4CC[C@]3(C)[C@H]1[C@@H]2C; InChIKey DLUTTXMPJCVUFR-HJCIYZGTSA-N; KEGG C08906
Protodioscin (cpd05803): formula C51H84O22, charge 0, mass 1048.0; SMILES C[C@H](CC[C@@]1(O)O[C@H]2C[C@H]3[C@@H]4CC=C5C[C@@H](O[C@@H]6O[C@H](CO)[C@@H](O[C@@H]7O[C@@H](C)[C@H](O)[C@@H](O)[C@H]7O)[C@H](O)[C@H]6O[C@@H]6O[C@@H](C)[C@H](O)[C@@H](O)[C@H]6O)CC[C@]5(C)[C@H]4CC[C@]3(C)[C@H]2[C@@H]1C)CO[C@@H]1O[C@H](CO)[C@@H](O)[C@H](O)[C@H]1O; InChIKey LVTJOONKWUXEFR-UEZXSUPNSA-N; synonyms (3beta,22R,25R)-26-(beta-D-glucopyranosyloxy)-22-hydroxyfurost-5-en-3-yl alpha-L-rhamnopyranosyl-(1->2)-[alpha-L-rhamnopyranosyl-(1->4)]-beta-D-glucopyranoside; KEGG C08907; ChEBI 8588; reaction: H2O + Protodioscin <=> D-Glucose + 26-Deglucoprotodioscin (rxn40306)
Protogracillin (cpd05804): formula C51H84O23, charge 0, mass 1064.0; SMILES C[C@H](CC[C@@]1(O)O[C@H]2C[C@H]3[C@@H]4CC=C5C[C@@H](O[C@@H]6O[C@H](CO)[C@@H](O)[C@H](O[C@@H]7O[C@H](CO)[C@@H](O)[C@H](O)[C@H]7O)[C@H]6O[C@@H]6O[C@@H](C)[C@H](O)[C@@H](O)[C@H]6O)CC[C@]5(C)[C@H]4CC[C@]3(C)[C@H]2[C@@H]1C)CO[C@@H]1O[C@H](CO)[C@@H](O)[C@H](O)[C@H]1O; InChIKey GMCGZPQYTRHQRU-DKWQWWTLSA-N; KEGG C08908
Ruscogenin (cpd05805): formula C27H42O4, charge 0, mass 430.0; SMILES C[C@@H]1CC[C@@]2(OC1)O[C@H]1C[C@H]3[C@@H]4CC=C5C[C@@H](O)C[C@@H](O)[C@]5(C)[C@H]4CC[C@]3(C)[C@H]1[C@@H]2C; InChIKey QMQIQBOGXYYATH-IDABPMKMSA-N; KEGG C08909
Ruscoside (cpd05806): formula C50H80O23, charge 0, mass 1048.0; SMILES C=C(CC[C@@]1(O)O[C@H]2C[C@H]3[C@@H]4CC=C5C[C@@H](O[C@@H]6OC[C@H](O)[C@H](O)[C@H]6O[C@@H]6O[C@@H](C)[C@H](O)[C@@H](O[C@@H]7O[C@H](CO)[C@@H](O)[C@H](O)[C@H]7O)[C@H]6O)C[C@@H](O)[C@]5(C)[C@H]4CC[C@]3(C)[C@H]2[C@@H]1C)CO[C@@H]1O[C@H](CO)[C@@H](O)[C@H](O)[C@H]1O; InChIKey PKQGPNNFRIIDFC-MTRMYNQZSA-N; KEGG C08910
Sarsaparilloside (cpd05807): formula C57H96O28, charge 0, mass 1228.0; SMILES C[C@@H](CC[C@@]1(O)O[C@H]2C[C@H]3[C@@H]4CC[C@@H]5C[C@@H](O[C@@H]6O[C@H](CO[C@@H]7O[C@H](CO)[C@@H](O)[C@H](O)[C@H]7O)[C@@H](O[C@@H]7O[C@@H](C)[C@H](O)[C@@H](O)[C@H]7O)[C@H](O)[C@H]6O[C@@H]6O[C@H](CO)[C@@H](O)[C@H](O)[C@H]6O)CC[C@]5(C)[C@H]4CC[C@]3(C)[C@H]2[C@@H]1C)CO[C@@H]1O[C@H](CO)[C@@H](O)[C@H](O)[C@H]1O; InChIKey SUHZCFHVHYUSEP-UVSPAHOSSA-N; KEGG C08911
Sarsasapogenin 3-O-4G-rhamnosylsophoroside (cpd05808): formula C45H74O17, charge 0, mass 886.0; SMILES C[C@H]1CC[C@@]2(OC1)O[C@H]1C[C@H]3[C@@H]4CC[C@@H]5C[C@@H](O[C@@H]6O[C@H](CO)[C@@H](O[C@@H]7O[C@@H](C)[C@H](O)[C@@H](O)[C@H]7O)[C@H](O)[C@H]6O[C@@H]6O[C@H](CO)[C@@H](O)[C@H](O)[C@H]6O)CC[C@]5(C)[C@H]4CC[C@]3(C)[C@H]1[C@@H]2C; InChIKey BCUDKRWNGQAFLF-PJFZGHSASA-N; KEGG C08912
Smilagenin (cpd05809): formula C27H44O3, charge 0, mass 416.0; SMILES C[C@@H]1CC[C@@]2(OC1)O[C@H]1C[C@H]3[C@@H]4CC[C@@H]5C[C@@H](O)CC[C@]5(C)[C@H]4CC[C@]3(C)[C@H]1[C@@H]2C; InChIKey GMBQZIIUCVWOCD-UQHLGXRBSA-N; synonyms (25R)-5beta-Spirostan-3beta-ol; KEGG C08913
Tigogenin (cpd05810): formula C27H44O3, charge 0, mass 416.0; SMILES C[C@@H]1CC[C@@]2(OC1)O[C@H]1C[C@H]3[C@@H]4CC[C@H]5C[C@@H](O)CC[C@]5(C)[C@H]4CC[C@]3(C)[C@H]1[C@@H]2C; InChIKey GMBQZIIUCVWOCD-MFRNJXNGSA-N; synonyms (25R)-5alpha-spirostan-3beta-ol; (3-beta,5alpha,25R)-spirostan-3-ol; (5alpha,25R)-spirostan-3beta-ol; 5-alpha-Spirostan-3-beta-ol; 5-epi-sarsasapogenin; KEGG C08914; ChEBI 9595; reaction: UDP-glucose + Tigogenin <=> UDP + H+ + tigogenin 3-O-beta-D-glucopyranoside (rxn56064)
Tigonin (cpd05811): formula C56H92O27, charge 0, mass 1196.0; SMILES C[C@@H]1CC[C@@]2(OC1)O[C@H]1C[C@H]3[C@@H]4CC[C@H]5C[C@@H](O[C@@H]6O[C@H](CO)[C@H](O[C@@H]7O[C@H](CO)[C@@H](O)[C@H](O[C@@H]8OC[C@@H](O)[C@H](O)[C@H]8O)[C@H]7O[C@@H]7O[C@H](CO)[C@H](O)[C@H](O[C@@H]8O[C@H](CO)[C@@H](O)[C@H](O)[C@H]8O)[C@H]7O)[C@H](O)[C@H]6O)CC[C@]5(C)[C@H]4CC[C@]3(C)[C@H]1[C@@H]2C; InChIKey QERHBVOJJKVACB-NAURGQNWSA-N; KEGG C08915
Tokoronin (cpd05812): formula C32H52O9, charge 0, mass 580.0; SMILES C[C@@H]1CC[C@@]2(OC1)O[C@H]1C[C@H]3[C@@H]4CC[C@@H]5C[C@H](O)[C@@H](O)[C@@H](O[C@@H]6OC[C@H](O)[C@H](O)[C@H]6O)[C@]5(C)[C@H]4CC[C@]3(C)[C@H]1[C@@H]2C; InChIKey GZMNAJUVLAIUAJ-QULIKHEVSA-N; KEGG C08916
Trigonelloside C (cpd05813): formula C51H84O22, charge 0, mass 1048.0; SMILES C[C@@H](CC[C@@]1(O)O[C@H]2C[C@H]3[C@@H]4CC=C5C[C@@H](O[C@@H]6O[C@H](CO)[C@@H](O[C@@H]7O[C@@H](C)[C@H](O)[C@@H](O)[C@H]7O)[C@H](O)[C@H]6O[C@@H]6O[C@@H](C)[C@H](O)[C@@H](O)[C@H]6O)CC[C@]5(C)[C@H]4CC[C@]3(C)[C@H]2[C@@H]1C)CO[C@@H]1O[C@H](CO)[C@@H](O)[C@H](O)[C@H]1O; InChIKey LVTJOONKWUXEFR-YFQJTNJMSA-N; synonyms Asparasaponin I; KEGG C08917
Yamogenin (cpd05814): formula C27H42O3, charge 0, mass 414.0; SMILES C[C@H]1CC[C@@]2(OC1)O[C@H]1C[C@H]3[C@@H]4CC=C5C[C@@H](O)CC[C@]5(C)[C@H]4CC[C@]3(C)[C@H]1[C@@H]2C; InChIKey WQLVFSAGQJTQCK-CAKNJAFZSA-N; KEGG C08918
Yamogenin 3-O-neohesperidoside (cpd05815): formula C39H62O12, charge 0, mass 722.0; SMILES C[C@H]1CC[C@@]2(OC1)O[C@H]1C[C@H]3[C@@H]4CC=C5C[C@@H](O[C@@H]6O[C@H](CO)[C@@H](O)[C@H](O)[C@H]6O[C@@H]6O[C@@H](C)[C@H](O)[C@@H](O)[C@H]6O)CC[C@]5(C)[C@H]4CC[C@]3(C)[C@H]1[C@@H]2C; InChIKey HDXIQHTUNGFJIC-SFYWSABLSA-N; KEGG C08919
Abrusoside A (cpd05816): formula C36H53O10, charge -1, mass 645.0; SMILES CC1=CC[C@@H]([C@@H](C)C2CC[C@@]3(C)[C@@H]4CC[C@H]5[C@](C)(C(=O)[O-])[C@@H](O[C@@H]6O[C@H](CO)[C@@H](O)[C@H](O)[C@H]6O)CC[C@@]56C[C@@]46CC[C@]23C)OC1=O; InChIKey CJHYXUPCGHKJOO-OMWWMXIRSA-M; KEGG C08920
Escin (cpd05817): formula C55H85O24, charge -1, mass 1129.0; SMILES C/C=C(/C)C(=O)O[C@H]1[C@H](OC(C)=O)[C@]2(CO)[C@H](O)C[C@]3(C)C(=CC[C@@H]4[C@@]5(C)CC[C@H](O[C@@H]6O[C@H](C(=O)[O-])[C@@H](O[C@@H]7O[C@H](CO)[C@@H](O)[C@H](O)[C@H]7O)[C@H](O)[C@H]6O[C@@H]6O[C@H](CO)[C@@H](O)[C@H](O)[C@H]6O)[C@](C)(CO)[C@@H]5CC[C@]43C)[C@@H]2CC1(C)C; InChIKey AXNVHPCVMSNXNP-OXPBSUTMSA-M; synonyms Aescin; Desacylescin-I; beta-aescin; beta-escin; escin IB; escin-Ia; escin-Ib; KEGG C08921, G00831; MetaCyc CPD-24857